MNXR112952: 5,6,7-trihydroxyflavone-7-O-beta-D-glucupyranosiduronate glucuronosylhydrolase

Reaction: D-glucuronate (MNXM1105765) + H(+) (MNXM1) + baicalein (MNXM2501) = baicalin (MNXM733020) + H2O (WATER)
Mass and charge balanced.
EC numbers: 3.2.1.167 (baicalin-beta-D-glucuronidase)

The same reaction in each source database:
- KEGG R09533 (5,6,7-trihydroxyflavone-7-O-beta-D-glucupyranosiduronate glucuronosylhydrolase): Baicalin + H2O <=> Baicalein + D-Glucuronate
- MetaCyc RXN-11760: baicalin + H2O => baicalein + D-glucopyranuronate
- Rhea 28130: baicalin + H2O = baicalein + D-glucuronate + H(+)
- ModelSEED rxn16374 (5,6,7-trihydroxyflavone-7-O-beta-D-glucupyranosiduronate glucuronosylhydrolase; R09533): H2O + Baicalin = H+ + Glucuronate + Baicalein
